MNXR151419: RX:glutathione R-transferase

Reaction: RX + glutathione = Halide + an S-substituted glutathione
Not balanced or not checked.
Compounds:
- RX (MNXM1107593; keggC:C01322), *2, charge 0, SMILES [*][*]
- glutathione (MNXM490899; chebi:57925), C10H16N3O6S, charge -1, SMILES [NH3+][C@@H](CCC(=O)N[C@@H](CS)C(=O)NCC(=O)[O-])C(=O)[O-]
- Halide (MNXM727917; keggC:C00462), H4*, charge 0, SMILES [H][*]([H])([H])[H]
- an S-substituted glutathione (MNXM734335; chebi:90779), C10H15N3O6S*, charge -1, SMILES [*]SC[C@H](NC(=O)CC[C@H]([NH3+])C(=O)[O-])C(=O)NCC(=O)[O-]
EC numbers: 2.5.1.18 (glutathione transferase)

The same reaction in each source database:
- KEGG R03522 (RX:glutathione R-transferase): RX + Glutathione <=> Halide + R-S-Glutathione
